Reaction: CO2 + 5,6-dihydroxyindole = leucodopachrome
Not balanced or not checked.
Compounds:
- CO2 (MNXM13; chebi:16526), CO2, charge 0, SMILES O=C=O
- 5,6-dihydroxyindole (MNXM730705; chebi:27404), C8H7NO2, charge 0, SMILES OC1=C(O)C=C2NC=CC2=C1
- leucodopachrome (MNXM2390; chebi:231766), C9H9NO4, charge 0, SMILES O=C([O-])[C@@H]1CC2=C(C=C(O)C(O)=C2)[NH2+]1

The same reaction in each source database:
- KEGG: 5,6-Dihydroxyindole + CO2 <=> 2-Carboxy-2,3-dihydro-5,6-dihydroxyindole
- ModelSEED: CO2 + H+ + DHI = Leucodopachrome

Names: R04885
EC numbers: 4.1.1.-
Source identifiers: KEGG R04885, ModelSEED rxn03338
MetaNetX MNXR149016
